Left side:
- 1-octadecanoyl-2-(9Z,12Z)-octadecadienoyl-sn-glycero-3-phospho-1D-myo-inositol [1-stearoyl-2-linoleoyl-sn-glycero-3-phospho-1D-myo-inositol(1−)]: CHEBI:77158; formula C45H82O13P, charge -1; SMILES CCCCC/C=C\C/C=C\CCCCCCCC(=O)O[C@H](COC(=O)CCCCCCCCCCCCCCCCC)COP(=O)([O-])O[C@@H]1[C@H](O)[C@H](O)[C@@H](O)[C@H](O)[C@H]1O
- ATP [ATP(4−)]: CHEBI:30616; formula C10H12N5O13P3, charge -4; SMILES Nc1ncnc2c1ncn2[C@@H]1O[C@H](COP(=O)([O-])OP(=O)([O-])OP(=O)([O-])[O-])[C@@H](O)[C@H]1O
Right side:
- 1-octadecanoyl-2-(9Z,12Z)-octadecadienoyl-sn-glycero-3-phospho-1D-myo-inositol 5-phosphate [1-stearoyl-2-linoleoyl-sn-glycero-3-phospho-1D-myo-inositol 5-phosphate(3−)]: CHEBI:77159; formula C45H81O16P2, charge -3; SMILES CCCCC/C=C\C/C=C\CCCCCCCC(=O)O[C@H](COC(=O)CCCCCCCCCCCCCCCCC)COP(=O)([O-])O[C@H]1[C@H](O)[C@@H](OP(=O)([O-])[O-])[C@H](O)[C@@H](O)[C@H]1O
- ADP [ADP(3−)]: CHEBI:456216; formula C10H12N5O10P2, charge -3; SMILES Nc1ncnc2c1ncn2[C@@H]1O[C@H](COP(=O)([O-])OP(=O)([O-])[O-])[C@@H](O)[C@H]1O
- H(+) [hydron]: CHEBI:15378; formula H, charge 1; SMILES [H+]
Reaction SMILES (left to right): CCCCC/C=C\C/C=C\CCCCCCCC(=O)O[C@H](COC(=O)CCCCCCCCCCCCCCCCC)COP(=O)([O-])O[C@@H]1[C@H](O)[C@H](O)[C@@H](O)[C@H](O)[C@H]1O.NC1=NC=NC2=C1N=CN2[C@@H]1O[C@H](COP(=O)([O-])OP(=O)([O-])OP(=O)([O-])[O-])[C@@H](O)[C@H]1O>>CCCCC/C=C\C/C=C\CCCCCCCC(=O)O[C@H](COC(=O)CCCCCCCCCCCCCCCCC)COP(=O)([O-])O[C@H]1[C@H](O)[C@@H](OP(=O)([O-])[O-])[C@H](O)[C@@H](O)[C@H]1O.NC1=NC=NC2=C1N=CN2[C@@H]1O[C@H](COP(=O)([O-])OP(=O)([O-])[O-])[C@@H](O)[C@H]1O.[H+]
Status: approved, chemically balanced.

Enzymes curated in Swiss-Prot (10 proteins, 4 organisms):
- Homo sapiens (Human): PIP5K1B, Phosphatidylinositol 4-phosphate 5-kinase type-1 beta (O14986; physiological direction left-to-right; by similarity); PIP5K1C, Phosphatidylinositol 4-phosphate 5-kinase type-1 gamma (O60331; physiological direction left-to-right; experimental; PMID:22942276); PIP5K1A, Phosphatidylinositol 4-phosphate 5-kinase type-1 alpha (Q99755; physiological direction left-to-right; experimental; PMID:22942276)
- Mus musculus (Mouse): Pip5k1c, Phosphatidylinositol 4-phosphate 5-kinase type-1 gamma (O70161; physiological direction left-to-right; by similarity); Pip5k1b, Phosphatidylinositol 4-phosphate 5-kinase type-1 beta (P70181; physiological direction left-to-right; experimental; PMID:22942276); Pip5k1a, Phosphatidylinositol 4-phosphate 5-kinase type-1 alpha (P70182; physiological direction left-to-right; by similarity)
- Gallus gallus (Chicken): PIP5K1B, Phosphatidylinositol 4-phosphate 5-kinase type-1 beta (Q5ZJ58; physiological direction left-to-right; by similarity)
- Rattus norvegicus (Rat): Pip5k1a, Phosphatidylinositol 4-phosphate 5-kinase type-1 alpha (D3ZSI8; physiological direction left-to-right; by similarity); Pip5k1b, Phosphatidylinositol 4-phosphate 5-kinase type-1 beta (Q5CZZ9; physiological direction left-to-right; by similarity); Pip5k1c, Phosphatidylinositol 4-phosphate 5-kinase type-1 gamma (Q5I6B8; physiological direction left-to-right; by similarity)

Literature: PMID:22942276

These participants make up RHEA:40383: 1-octadecanoyl-2-(9Z,12Z)-octadecadienoyl-sn-glycero-3-phospho-1D-myo-inositol + ATP = 1-octadecanoyl-2-(9Z,12Z)-octadecadienoyl-sn-glycero-3-phospho-1D-myo-inositol 5-phosphate + ADP + H(+)
